Organism: Homo sapiens

Regulation collected from pathway and interaction resources:
1. MYC (Myc proto-oncogene protein) activates [this gene product] [SPIKE; PMID 17093053]
2. ESR1 (Estrogen receptor) induces transcription of [this gene product] [HTRI, HTRIdb, DoRothEA confidence D; PMID 20034404]
3. Transcription factors without a cited paper, each regulates transcription of [this gene product]: E2F4 [ARACNe-GTEx, PAZAR, RegNetwork, TRED, DoRothEA confidence A]
4. Binding partners, no direction known: [this gene product] [HINT, HPRD; PMID 18399692, 29576532, 31160323, 15196008]

Intercellular roles and location: ecm, extracellular, intracellular

Target: APRT
Identifier: P07741
Protein name: Adenine phosphoribosyltransferase